Reaction: N(6)-(Delta(2)-isopentenyl)adenosine (MNXM3661) [side 1] = N(6)-(Delta(2)-isopentenyl)adenosine (MNXM3661) [side 2]
Mass and charge balanced. Transport between compartments.
Compounds:
- N(6)-(Delta(2)-isopentenyl)adenosine (MNXM3661; chebi:62881), C15H21N5O4, charge 0, SMILES CC(C)=CCNC1=NC=NC2=C1N=CN2[C@@H]1O[C@H](CO)[C@@H](O)[C@H]1O

The same reaction in each source database:
- ModelSEED: Isopentenyl adenosine [inside] = Isopentenyl adenosine [outside]

Names: TR_met510_c_r; TR_met510_c_v; TR_met510_c_p

Source identifiers: ModelSEED rxn33521, ModelSEED rxn33522, ModelSEED rxn33528
MetaNetX MNXR180328
